NADPH(4-)
Type: small molecule
Organism: Homo sapiens
Identifier: CHEBI:57783

Targets:
1. NADPH(4-) (small molecule) up-regulates the activity of FASN by binding. PMID 34765544
2. NADPH(4-) (small molecule) down-regulates the activity of PGD by binding. PMID 34765544
3. NADPH(4-) (small molecule) up-regulates the quantity of NADP(3-) (small molecule) as its precursor. PMID 15507492